Reaction: S-adenosyl-L-homocysteine + H(+) + dihydrosterigmatocystin = dihydro-6-demethylsterigmatocystin + S-adenosyl-L-methionine
Mass and charge balanced.
Compounds:
- S-adenosyl-L-homocysteine (MNXM1102167; chebi:57856), C14H20N6O5S, charge 0, SMILES NC1=NC=NC2=C1N=CN2[C@@H]1O[C@H](CSCC[C@H]([NH3+])C(=O)[O-])[C@@H](O)[C@H]1O
- H(+) (MNXM1; mnx:PROTON), H, charge 1, SMILES [H+]
- dihydrosterigmatocystin (MNXM726842; chebi:72677), C18H14O6, charge 0, SMILES COC1=C2C(=O)C3=C(O)C=CC=C3OC2=C2C(=C1)O[C@H]1OCC[C@@H]21
- dihydro-6-demethylsterigmatocystin (MNXM11375; chebi:190744), C17H12O6, charge 0, SMILES O=C1C2=C(C=CC=C2O)OC2=C1C(O)=CC1=C2[C@@H]2CCO[C@@H]2O1
- S-adenosyl-L-methionine (MNXM1363767; chebi:59789), C15H23N6O5S, charge 1, SMILES C[S+](CC[C@H]([NH3+])C(=O)[O-])C[C@H]1O[C@@H](N2C=NC3=C2N=CN=C3N)[C@H](O)[C@@H]1O

The same reaction in each source database:
- KEGG: S-Adenosyl-L-methionine + Dihydrodemethylsterigmatocystin <=> S-Adenosyl-L-homocysteine + Dihydrosterigmatocystin
- MetaCyc: S-adenosyl-L-methionine + dihydrodemethylsterigmatocystin => H+ + dihydrosterigmatocystin + S-adenosyl-L-homocysteine
- Rhea: dihydro-6-demethylsterigmatocystin + S-adenosyl-L-methionine = dihydrosterigmatocystin + S-adenosyl-L-homocysteine + H(+)
- ModelSEED: S-Adenosyl-L-methionine + dihydrodemethylsterigmatocystin = S-Adenosyl-homocysteine + H+ + dihydrosterigmatocystin

Names: S-adenosyl-L-methionine:dihydrodemethylsterigmatocystin 6-O-methyltransferase; RXN-9500.c; demethylsterigmatocystin 6-O-methyltransferase
EC numbers: 2.1.1.109 (demethylsterigmatocystin 6-O-methyltransferase)
Source identifiers: KEGG R10403, MetaCyc RXN-9500, Rhea 75075, ModelSEED rxn25631
MetaNetX MNXR113745
